Type: protein
Organism: Homo sapiens

Curated causal relations that act on it:
1. TJP1 (Tight junction protein 1) up-regulates the activity of [this protein] by binding.
  Evidence (PMID 15456900; Canis lupus familiaris, MDCK cell; Regulation of binding): We identified [this protein] as a binding partner of ZO-1 and ZO-2 and characterized the role of PDZ-domain proteins in plasma membrane and nuclear localization of [this protein]. E-cadherin, ZO-1, and [this protein] are recruited to sites of initial cell-cell contact. Binding of the ZO-1 PDZ domains per se does not facilitate membrane recruitment of [this protein], indicating a requirement for the intact ZO-1 and possibly its association with membrane proteins and/or the cytoskeleton for this process.
2. TJP2 (Tight junction protein 2) down-regulates the activity of [this protein] by relocalization.
  Evidence (PMID 15456900; Canis lupus familiaris; Regulation of binding): We identified [this protein] as a binding partner of ZO-1 and ZO-2 and characterized the role of PDZ-domain proteins in plasma membrane and nuclear localization of [this protein]. ZO-2, in contrast, relocated to the nucleus with [this protein], and, given the interaction between the ZO-2 PDZ domains and [this protein], raised the possibility that ZO-2 may play a role in nuclear localization of [this protein]. Such a role for ZO-2 is indeed supported by the ability of the ZO-2 PDZ domain to efficiently relocate [this protein] from the plasma membrane to the nucleus in a process that required the ability of the two proteins to interact and the presence of a functional NLS in the ZO-2 PDZ domains. Thus, ZO-2 could be involved in nuclear translocation and/or retention of [this protein] and play a role in regulating postulated functions of [this protein] in gene expression

Regulated entity: ARVCF
Identifier: O00192
Protein name: Splicing regulator ARVCF